D-glucose(out) + H(+)(out) = D-glucose(in) + H(+)(in)
Rhea reaction RHEA:69556

Left side:
- D-glucose [D-glucopyranose] (outside): CHEBI:4167; formula C6H12O6, charge 0; SMILES OC[C@H]1OC(O)[C@H](O)[C@@H](O)[C@@H]1O
- H(+) [hydron] (outside): CHEBI:15378; formula H, charge 1; SMILES [H+]
Right side:
- D-glucose [D-glucopyranose] (inside): CHEBI:4167; formula C6H12O6, charge 0; SMILES OC[C@H]1OC(O)[C@H](O)[C@@H](O)[C@@H]1O
- H(+) [hydron] (inside): CHEBI:15378; formula H, charge 1; SMILES [H+]
Reaction SMILES (left to right): OC[C@H]1OC(O)[C@H](O)[C@@H](O)[C@@H]1O.[H+]>>OC[C@H]1OC(O)[C@H](O)[C@@H](O)[C@@H]1O.[H+]
Status: approved, transport across a membrane, chemically balanced.

Enzymes curated in Swiss-Prot (8 proteins, 6 organisms):
- Arabidopsis thaliana (Mouse-ear cress): STP10, Sugar transport protein 10 (Q9LT15; physiological direction left-to-right; experimental; PMID:26893494)
- Homo sapiens (Human): SLC45A2, Membrane-associated transporter protein (Q9UMX9; by similarity); SLC45A1, Proton-associated sugar transporter A (Q9Y2W3; experimental; PMID:28434495, PMID:41576950)
- Mus musculus (Mouse): Slc45a2, Membrane-associated transporter protein (P58355; experimental; PMID:35469906); Slc45a1, Proton-associated sugar transporter A (Q8BIV7; by similarity)
- Rattus norvegicus (Rat): Slc45a1, Proton-associated sugar transporter A (Q8K4S3; experimental; PMID:12417639)
- Escherichia coli (strain K12): exuT, Hexuronate transporter (P0AA78; curator inference; PMID:32038601)
- Sus scrofa (Pig): SLC45A2, Membrane-associated transporter protein (Q4LE88; by similarity)

Literature: PMID:34556835, PMID:26893494, PMID:30679446
